Reaction catalysed:
- indole-3-acetyl-1D-myo-inositol + UDP-alpha-D-galactose = 5-O-(indol-3-ylacetyl)-myo-inositol D-galactoside + UDP + H(+)
Rhea reactions: indole-3-acetyl-1D-myo-inositol + UDP-alpha-D-galactose = 5-O-(indol-3-ylacetyl)-myo-inositol D-galactoside + UDP + H(+) (RHEA:21148)

This is EC 2.4.1.156, indolylacetyl-myo-inositol galactosyltransferase.
Other names: indol-3-ylacetyl-myo-inositol galactoside synthase; uridine diphosphogalactose-indolylacetylinositol galactosyltransferase
Class: Transferases (EC 2.-.-.-) > Glycosyltransferases (EC 2.4.-.-) > Hexosyltransferases (EC 2.4.1.-)
